Kcna10 (MGI:MGI:3037820)
GO-CAM causal activity model. Organism: Mus musculus.

Annotated activities:
- Kcna10 acts causally upstream of or within potassium ion transport [sequence orthology: GO_REF:0000008]
- Kcna10 has voltage-gated potassium channel activity [sequence orthology: GO_REF:0000008]
Other statements:
- Kcna10 (located in plasma membrane) [sequence orthology: GO_REF:0000008]